Differential Physiological, Transcriptomic, and Metabolomic Responses of Paspalum wettsteinii Under High-Temperature Stress
Differential Physiological, Transcriptomic, and Metabolomic Responses of Paspalum wettsteinii Under High-Temperature Stress. Xin Zhao, et al. Front Plant Sci. 2022;13:865608. PMC9069066, F5

The carbohydrate metabolism and scavenging free radical pathway analysis under high-temperature stress. (A) Glycolysis/gluconeogenesis. (B) Citrate cycle. (C) Profiles of antioxidant enzyme-related genes responsible for scavenging free radicals. FBP, fructose-1,6-bisphosphatase I; gpmI, 2,3-bisphosphoglycerate-independent phosphoglycerate mutase; E5.1.3.15, glucose-6-phosphate 1-epimerase; ENO, eno enolase; ALDO, fructose-bisphosphate aldolase, class I; GALM, aldose 1-epimerase; E1.1.1.1, adh alcohol dehydrogenase; tpiA, triosephosphate isomerase (TIM); pfkA, 6-phosphofructokinase 1; ALDH, aldehyde dehydrogenase (NAD+); PFP, diphosphate-dependent phosphofructokinase; SDHB, succinate dehydrogenase (ubiquinone) iron–sulfur subunit; and ACO, acnA, aconitate hydratase. E1.11.1.7, peroxidase; and CAT, catalase. The numbers in the gray rectangles indicate the log2(fold-changes) of the comparisons. The genes in the picture are all significantly different in the comparisons.

Text mining of the figure suggests these Homo sapiens genes: GALM, SDHB, PML, CAT
